gjd6 (ZFIN:ZDB-GENE-050616-5)
Organism: Danio rerio
Type: Gene Ontology causal activity model

Annotated activities:
- gjd6 has gap junction hemi-channel activity [PMID 18337497]
- gjd6 acts causally upstream of or within heart development [PMID 18337497]
- gjd6 acts causally upstream of or within cardiac myofibril assembly [PMID 18337497]
Other statements:
- gjd6 (located in plasma membrane) [PMID 18337497]